hopene biosynthetic gene cluster from Streptomyces coelicolor A3(2) (MIBiG BGC0000663)

Organism: Streptomyces coelicolor A3(2) (NCBI taxon 100226)
Biosynthetic class: terpene
Locus: AL645882.2, positions 7516017-7529773
Annotation: completeness unknown, quality questionable.

Compounds
hopene: C32H54O, 454.4175 Da; SMILES CC(CCCO)[C@H]1CC[C@@]2(C)[C@H]1CC[C@]1(C)[C@@H]2CC[C@@H]2[C@@]3(C)CCCC(C)(C)[C@@H]3C=C[C@@]12C; bioactivity: antiparasidal, cytotoxic; database ids npatlas:NPA0919, pubchem:92155

Genes, in cluster order
SCO6759 (CAB39692.1; 303 aa, + strand): putative phytoene synthase. predicted role: biosynthetic; domains phytoene_synt
SCO6760 (CAB39693.1; 312 aa, + strand): putative phytoene synthase. predicted role: biosynthetic; domains phytoene_synt
SCO6761 (CAB39694.1; 52 aa, + strand): small hypothetical protein
SCO6762 (CAB39695.1; 478 aa, + strand): putative phytoene dehydrogenase. predicted role: biosynthetic, additional; domains DAO
SCO6763 (CAB39696.1; 378 aa, + strand): putative polyprenyl synthatase. predicted role: biosynthetic, additional
SCO6764 (CAB39697.1; 680 aa, + strand): putative squalene-hopene cyclase. predicted role: biosynthetic; domains terpene_cyclase
SCO6765 (CAB39698.1; 213 aa, + strand): putative lipoprotein
SCO6766 (CAB39699.1; 340 aa, + strand): conserved hypothetical protein. predicted role: biosynthetic, additional; domains PF04055
SCO6767 (CAB39700.1; 384 aa, + strand): GcpE protein homolog, conserved hypothetical protein
SCO6768 (CAB39701.1; 656 aa, + strand): probable transketolase. predicted role: biosynthetic, additional; domains DXP_synthase_N, TPP_enzyme_C
SCO6769 (CAB39702.1; 461 aa, + strand): probable aminotransferase. predicted role: biosynthetic, additional; domain order Aminotran_3
SCO6770 (CAB39703.1; 204 aa, + strand): putative DNA-binding protein. predicted role: other
SCO6771 (CAB39704.1; 39 aa, + strand): putative small hydrophobic secreted protein

References: PMID 12000953, PMID 8843436